MNXR102262: Steroid 21-Monooxygenase

Reaction: H(+) + progesterone + O2 + NADPH = NADP(+) + 21-hydroxyprogesterone + H2O
Mass and charge balanced.
Compounds:
- H(+) (MNXM1; mnx:PROTON), H, charge 1, SMILES [H+]
- progesterone (MNXM730474; chebi:17026), C21H30O2, charge 0, SMILES CC(=O)[C@H]1CC[C@H]2[C@@H]3CCC4=CC(=O)CC[C@]4(C)[C@H]3CC[C@]12C
- O2 (MNXM735438; chebi:15379), O2, charge 0, SMILES O=O
- NADPH (MNXM738702; chebi:57783), C21H26N7O17P3, charge -4, SMILES NC(=O)C1=CN([C@@H]2O[C@H](COP(=O)([O-])OP(=O)([O-])OC[C@H]3O[C@@H](N4C=NC5=C4N=CN=C5N)[C@H](OP(=O)([O-])[O-])[C@@H]3O)[C@@H](O)[C@H]2O)C=CC1
- NADP(+) (MNXM5; chebi:58349), C21H25N7O17P3, charge -3, SMILES NC(=O)C1=CC=C[N+]([C@@H]2O[C@H](COP(=O)([O-])OP(=O)([O-])OC[C@H]3O[C@@H](N4C=NC5=C4N=CN=C5N)[C@H](OP(=O)([O-])[O-])[C@@H]3O)[C@@H](O)[C@H]2O)=C1
- 21-hydroxyprogesterone (MNXM730534; chebi:16973), C21H30O3, charge 0, SMILES C[C@]12CC[C@H]3[C@@H](CCC4=CC(=O)CC[C@@]43C)[C@@H]1CC[C@@H]2C(=O)CO
- H2O (WATER; mnx:WATER), H2O, charge 0, SMILES [H]O[H]
EC numbers: 1.14.13; 1.14.14.1 (unspecific monooxygenase); 1.14.99.10 (Transferred entry: 1.14.14.16)

The same reaction in each source database:
- BiGG HMR_2007 (Steroid 21-Monooxygenase): H2O H2O + Nicotinamide adenine dinucleotide phosphate + 11-Deoxycorticosterone = H+ + Nicotinamide adenine dinucleotide phosphate - reduced + O2 O2 + Prgstrn c
- BiGG P45021A1r (Steroid 21-hydroxylase): H2O H2O + Nicotinamide adenine dinucleotide phosphate + 11-Deoxycorticosterone = H+ + Nicotinamide adenine dinucleotide phosphate - reduced + O2 O2 + Prgstrn c
- SABIO-RK 7228: H+ + NADPH + O2 + Progesterone = H2O + NADP+ + 11-Deoxycorticosterone
- ModelSEED rxn26987 (progesterone 21-hydroxylase; RXN66-358.c): NADPH + O2 + H+ + Progesterone = H2O + NADP + DOC
- VMH HMR_2007: O2 + h + Nicotinamide adenine dinucleotide phosphate - reduced + progesterone => 11-deoxycorticosterone + Water + Nicotinamide adenine dinucleotide phosphate
- VMH P45021A1r: O2 + h + Nicotinamide adenine dinucleotide phosphate - reduced + progesterone => 11-deoxycorticosterone + Water + Nicotinamide adenine dinucleotide phosphate
